Equation: L-valine + 2 reduced [NADPH--hemoprotein reductase] + 2 O2 = (E)-2-methylpropanal oxime + 2 oxidized [NADPH--hemoprotein reductase] + CO2 + 3 H2O + 2 H(+)
Left side:
- L-valine [L-valine zwitterion]: CHEBI:57762; formula C5H11NO2, charge 0; SMILES CC(C)[C@H]([NH3+])C(=O)[O-]
- 2 x reduced [NADPH--hemoprotein reductase]: GENERIC:11964; reactive part FMNH2 (CHEBI:57618)
- 2 x O2 [dioxygen]: CHEBI:15379; formula O2, charge 0; SMILES O=O
Right side:
- (E)-2-methylpropanal oxime: CHEBI:61143; formula C4H9NO, charge 0; SMILES CC(C)/C=N/O
- CO2 [carbon dioxide]: CHEBI:16526; formula CO2, charge 0; SMILES O=C=O
- 2 x oxidized [NADPH--hemoprotein reductase]: GENERIC:11965; reactive part FMN (CHEBI:58210)
- 2 x H(+) [hydron]: CHEBI:15378; formula H, charge 1; SMILES [H+]
- 3 x H2O [water]: CHEBI:15377; formula H2O, charge 0; SMILES O
Reaction SMILES (left to right): CC(C)[C@H]([NH3+])C(=O)[O-].CC1=C(C)C=C2C(=C1)NC1=C(NC(=O)NC1=O)N2C[C@H](O)[C@H](O)[C@H](O)COP(=O)([O-])[O-].CC1=C(C)C=C2C(=C1)NC1=C(NC(=O)NC1=O)N2C[C@H](O)[C@H](O)[C@H](O)COP(=O)([O-])[O-].O=O.O=O>>[H]/C(=N\O)C(C)C.CC1=C(C)C=C2C(=C1)/N=C1/C(=O)[N-]C(=O)N=C1N2C[C@H](O)[C@H](O)[C@H](O)COP(=O)([O-])[O-].CC1=C(C)C=C2C(=C1)/N=C1/C(=O)[N-]C(=O)N=C1N2C[C@H](O)[C@H](O)[C@H](O)COP(=O)([O-])[O-].O=C=O.[H]O[H].[H]O[H].[H]O[H].[H+].[H+]
Status: approved, chemically balanced.

Enzymes curated in Swiss-Prot (4 proteins, 2 organisms):
- Lotus japonicus (Lotus corniculatus var. japonicus): CYP79D4 (Q6J540; experimental; PMID:15122013); CYP79D3 (Q6J541; experimental; PMID:15122013)
- Manihot esculenta (Cassava) (Jatropha manihot): CYP79D2 (Q9M7B7; experimental; PMID:10636899); CYP79D1 (Q9M7B8; experimental; PMID:10636899)

Literature: PMID:10636899, PMID:15122013

Enzyme classification: EC 1.14.14.38, valine N-monooxygenase
Gene Ontology function: GO:0102002 valine N-monooxygenase (oxime forming) activity
Cross-references: MetaCyc 1.14.13.118-RXN; KEGG R08663
Comment: Multi-step reaction: RHEA:30491 + RHEA:30495 + RHEA:30499
Rhea entry RHEA:28606.
